Organism: Mus musculus

Ligands in cell-cell communication lists:
Nlgn1 (Neuroligin-1): listed by Baccin 2020, Cain 2020, CellTalkDB, ConnectomeDB2025, LIANA mouse consensus, NicheNet v1, OmniPath ligrecextra, Skelly 2018; inferred from the human pair; stimulation; membrane ligand; curators' verdict: not expressed; PMID 8576240, 14522992, 16242404, 18923512, 12796785, 22750515
Nlgn2 (Neuroligin-2): listed by Baccin 2020, Cain 2020, CellTalkDB, ConnectomeDB2025, LIANA mouse consensus, NicheNet v1, OmniPath ligrecextra, Skelly 2018; inferred from the human pair; stimulation; membrane ligand; curators' verdict: not expressed; PMID 8576240, 16242404, 21424692, 18923512
Nxph1 (Neurexophilin-1): listed by Baccin 2020, Cain 2020, CellTalkDB, ConnectomeDB2025, LIANA mouse consensus, NicheNet v1, OmniPath ligrecextra, Skelly 2018; inferred from the human pair; stimulation; secreted ligand; curators' verdict: not expressed; PMID 9856994, 31566781, 8699246
Nxph3 (Neurexophilin-3): listed by Baccin 2020, Cain 2020, CellTalkDB, ConnectomeDB2025, LIANA mouse consensus, NicheNet v1, OmniPath ligrecextra, Skelly 2018; inferred from the human pair; stimulation; secreted ligand; curators' verdict: not expressed; PMID 9856994, 31566781
Nlgn3 (Neuroligin-3): listed by Baccin 2020, Cain 2020, CellTalkDB, ConnectomeDB2025, LIANA mouse consensus, NicheNet v1, Skelly 2018; inferred from the human pair; membrane ligand; curators' verdict: not expressed; PMID 8576240, 9325340
Nxph2 (Neurexophilin-2): listed by Baccin 2020, Cain 2020, CellTalkDB, LIANA mouse consensus, OmniPath ligrecextra, Skelly 2018; secreted ligand; curators' verdict: not expressed; PMID 8699246
Sytl3 (Synaptotagmin-like protein 3): listed by Baccin 2020, Cain 2020, CellTalkDB, OmniPath ligrecextra, Skelly 2018; membrane ligand; curators' verdict: incorrect; PMID 11243866
Rph3a (Rabphilin-3A): listed by Baccin 2020, Cain 2020, OmniPath ligrecextra, Skelly 2018; membrane ligand; curators' verdict: not expressed; PMID 8901523
A2AGI2: listed by OmniPath ligrecextra; stimulation; PMID 8576240, 18923512, 9325340
Adgrl1 (Adhesion G protein-coupled receptor L1): listed by ConnectomeDB2025; inferred from the human pair; PMID 22262843
Cbln1 (Cerebellin-1): listed by ConnectomeDB2025; PMID 20537373
Cbln2 (Cerebellin-2): listed by ConnectomeDB2025; PMID 36205393
Clstn3 (Calsyntenin-3): listed by ConnectomeDB2025; PMID 32434929
Dag1 (Dystroglycan 1): listed by ConnectomeDB2025; inferred from the human pair; PMID 25157101
Lrrtm1 (Leucine-rich repeat transmembrane neuronal protein 1): listed by ConnectomeDB2025; PMID 20519524, 30262834
Lrrtm2 (Leucine-rich repeat transmembrane neuronal protein 2): listed by ConnectomeDB2025; PMID 20064387, 20064388, 20519524, 21424692, 30262834
Lrrtm3 (Leucine-rich repeat transmembrane neuronal protein 3): listed by ConnectomeDB2025; PMID 26776509
Lrrtm4 (Leucine-rich repeat transmembrane neuronal protein 4): listed by ConnectomeDB2025; inferred from the human pair; PMID 23911103
Nlgn4l (Neuroligin 4-like): listed by ConnectomeDB2025; inferred from the human pair; PMID 20543817
Ptprt (Receptor-type tyrosine-protein phosphatase T): listed by NicheNet v1; predicted
Tafa1 (Chemokine-like protein TAFA-1): listed by ConnectomeDB2025; PMID 32706374
Tafa2 (Chemokine-like protein TAFA-2): listed by ConnectomeDB2025; PMID 32706374
Tafa3 (Chemokine-like protein TAFA-3): listed by ConnectomeDB2025; PMID 32706374
Tafa4 (Chemokine-like protein TAFA-4): listed by ConnectomeDB2025; PMID 32706374

Receptor: Nrxn1
Protein name: Neurexin-1